Data on one enzyme class from the literature (BRENDA) (part 6 of 17)
Reaction: Hydrolysis of four peptide bonds in the viral precursor polyprotein, commonly with Asp or Glu in the P6 position, Cys or Thr in P1 and Ser or Ala in P1'
Inhibitors (-) in Hepacivirus C: N-[(cyclopentyloxy)carbonyl]-3-methyl-L-valyl-(4S)-N-[(1R,2S)-1-carboxy-2-ethenylcyclopropyl]-4-phenyl-L-prolinamide [Thibeault 2009]; (1'R,21'S,24'S)-21'-tert-butyl-N-((1R,2R)-1-[[(cyclopropylsulfonyl)amino]carbonyl]-2-ethylcyclopropyl)-3',19',22'-trioxo-2',18'-dioxa-4',20',23'-triazaspiro[cyclobutane-1,16'-tetracyclo-[21.2.1.14,7.06,11]heptacosane]-6',8',10'-triene-24'-carboxamide [McCauley 2010]; (1'R,21'S,24'S)-21'-tert-butyl-N-((1R,2R)-1-[[(cyclopropylsulfonyl)amino]carbonyl]-2-ethylcyclopropyl)-3',19',22'-trioxo-2',18'-dioxa-4',20',23'-triazaspiro[cyclohexane-1,16'-tetracyclo-[21.2.1.14,7.06,11]heptacosane]-6',8',10'-triene-24'-carboxamide [McCauley 2010]; (1'R,21'S,24'S)-21'-tert-butyl-N-((1R,2R)-1-[[(cyclopropylsulfonyl)amino]carbonyl]-2-ethylcyclopropyl)-3',19',22'-trioxo-2',18'-dioxa-4',20',23'-triazaspiro[cyclopentane-1,16'-tetracyclo-[21.2.1.14,7.06,11]heptacosane]-6',8',10'-triene-24'-carboxamide [McCauley 2010]; (1'R,21'S,24'S)-21'-tert-butyl-N-((1R,2R)-1-[[(cyclopropylsulfonyl)amino]carbonyl]-2-ethylcyclopropyl)-3',19',22'-trioxo-2',18'-dioxa-4',20',23'-triazaspiro[cyclopropane-1,16'-tetracyclo-[21.2.1.14,7.06,11]heptacosane]-6',8',10'-triene-24'-carboxamide [McCauley 2010]; (1R,12E,19S,22S)-19-tert-butyl-N-((1R,2S)-1-[[(cyclopropylsulfonyl)amino]carbonyl]-2-vinylcyclopropyl)-3,17,20-trioxo-2,16-dioxa-4,18,21-triazatetracyclo[19.2.1.14,7.06,11]pentacosa-6,8,10,12-tetraene-22-carboxamide [McCauley 2010]; (1R,12E,20S,23S)-20-butyl-N-((1R,2S)-1-[[(cyclopropylsulfonyl)amino]carbonyl]-2-vinylcyclopropyl)-3,18,21-trioxo-2,17-dioxa-4,19,22-triazatetracyclo[20.2.1.14,7.06,11]hexacosa-6,8,10,12-tetraene-23-carboxamide [McCauley 2010]; (1R,12E,20S,23S)-20-cyclohexyl-N-((1R,2S)-1-[[(cyclopropylsulfonyl)amino]carbonyl]-2-vinylcyclopropyl)-3,18,21-trioxo-2,17-dioxa-4,19,22-triazatetracyclo[20.2.1.14,7.06,11]hexacosa-6,8,10,12-tetraene-23-carboxamide [McCauley 2010]; (1R,12E,20S,23S)-20-cyclopentyl-N-((1R,2S)-1-[[(cyclopropylsulfonyl)amino]carbonyl]-2-vinylcyclopropyl)-3,18,21-trioxo-2,17-dioxa-4,19,22-triazatetracyclo[20.2.1.14,7.06,11]hexacosa-6,8,10,12-tetraene-23-carboxamide [McCauley 2010]; (1R,12E,20S,23S)-20-tert-butyl-N-((1R,2R)-1-[[(cyclopropylsulfonyl)amino]carbonyl]-2-ethylcyclopropyl)-3,18,21-trioxo-2,17-dioxa-4,19,22-triazatetracyclo[20.2.1.14,7.06,11]hexacosa-6,8,10,12-tetraene-23-carboxamide [McCauley 2010]; (1R,12E,20S,23S)-20-tert-butyl-N-((1R,2S)-1-[[(cyclopropylsulfonyl)amino]carbonyl]-2-vinylcyclopropyl)-3,18,21-trioxo-2,17-dioxa-4,19,22-triazatetracyclo[20.2.1.14,7.06,11]hexacosa-6,8,10,12-tetraene-23-carboxamide [McCauley 2010]
Inhibitors (-) in Hepacivirus C: (1R,12E,20S,23S)-20-tert-butyl-N-((1R,2S)-1-[[(cyclopropylsulfonyl)amino]carbonyl]-2-vinylcyclopropyl)-4-methyl-3,18,21-trioxo-2,17-dioxa-4,19,22-triazatricyclo[20.2.1.06,11]pentacosa-6,8,10,12-tetraene-23-carboxamide [McCauley 2010]; (1R,12E,20S,23S)-N-((1R,2S)-1-[[(cyclopropylsulfonyl)amino]-carbonyl]-2-vinylcyclopropyl)-20-(1-methylcyclohexyl)-3,18,21-trioxo-2,17-dioxa-4,19,22-triazatetracyclo[20.2.1.14,7.06,11]hexacosa-6,8,10,12-tetraene-23-carboxamide [McCauley 2010]; (1R,12E,20S,23S)-N-((1R,2S)-1-[[(cyclopropylsulfonyl)amino]-carbonyl]-2-vinylcyclopropyl)-20-isopropyl-3,18,21-trioxo-2,17-dioxa-4,19,22-triazatetracyclo[20.2.1.14,7.06,11]hexacosa-6,8,10,12-tetraene-23-carboxamide [McCauley 2010]; (1R,12E,21S,24S)-21-tert-butyl-N-((1R,2S)-1-[[(cyclopropylsulfonyl)amino]carbonyl]-2-vinylcyclopropyl)-3,19,22-trioxo-2,18-dioxa-4,20,23-triazatetracyclo[21.2.1.14,7.06,11]heptacosa-6,8,10,12-tetraene-24-carboxamide [McCauley 2010]; (1R,12E,22S,25S)-22-tert-butyl-N-((1R,2S)-1-[[(cyclopropylsulfonyl)amino]carbonyl]-2-vinylcyclopropyl)-3,20,23-trioxo-2,19-dioxa-4,21,24-triazatetracyclo[22.2.1.14,7.06,11]octacosa-6,8,10,12-tetraene-25-carboxamide [McCauley 2010]; (1R,20S,23S)-20-tert-butyl-N-((1R,2R)-1-[[(cyclopropylsulfonyl)amino]carbonyl]-2-ethylcyclopropyl)-3,18,21-trioxo-2,17-dioxa-4,19,22-triazatetracyclo[20.2.1.14,7.06,11]hexacosa-6,8,10-triene-23-carboxamide [McCauley 2010]; (1R,20S,23S)-20-tert-butyl-N-((1R,2S)-1-[[(cyclopropylsulfonyl)amino]carbonyl]-2-vinylcyclopropyl)-3,18,21-trioxo-2,17-dioxa-4,19,22-triazatetracyclo[20.2.1.14,7.06,11]hexacosa-6,8,10-triene-23-carboxamide [McCauley 2010]; (1R,21S,24S)-21-(tert-butoxymethyl)-N-((1R,2R)-1-[[(cyclopropylsulfonyl)amino]carbonyl]-2-ethylcyclopropyl)-16,16-dimethyl-3,19,22-trioxo-2,18-dioxa-4,20,23-triazatetracyclo[21.2.1.14,7.06,11]-heptacosa-6,8,10-triene-24-carboxamide [McCauley 2010]; (1R,21S,24S)-21-cyclohexyl-N-((1R,2R)-1-[[(cyclopropylsulfonyl)amino]carbonyl]-2-ethylcyclopropyl)-16,16-dimethyl-3,19,22-trioxo-2,18-dioxa-4,20,23-triazatetracyclo[21.2.1.14,7.06,11]-heptacosa-6,8,10-triene-24-carboxamide [McCauley 2010]; (1R,21S,24S)-21-tert-butyl-N-((1R,2R)-1-[[(cyclopropylsulfonyl)amino]carbonyl]-2-ethylcyclopropyl)-3,19,22-trioxo-2,18-dioxa-4,20,23-triazatetracyclo[21.2.1.14,7.06,11]heptacosa-6,8,10-triene-24-carboxamide [McCauley 2010]; (1R,21S,24S)-N-((1R,2R)-1-[[(cyclopropylsulfonyl)amino]-carbonyl]-2-ethylcyclopropyl)-16,16-dimethyl-21-(1-methylcyclohexyl)-3,19,22-trioxo-2,18-dioxa-4,20,23-triazatetracyclo[21.2.1.14,7.06,11]heptacosa-6,8,10-triene-24-carboxamide [McCauley 2010]
Inhibitors (-) in Hepacivirus C: (2R,4S,7S,14Z)-7-tert-butyl-N-[(1R,2S)-1-[(cyclopropylsulfonyl)carbamoyl]-2-ethenylcyclopropyl]-6,9-dioxo-3,4,6,7,8,9,12,13-octahydro-2H,11H-16,18-etheno-2,5-methanopyrido[2,3-k][1,10,3,6]dioxadiazacyclononadecine-4-carboxamide [McCauley 2010]; (4R,6S,9S,16E)-9-tert-butyl-N-((1R,2S)-1-[[(cyclopropylsulfonyl)amino]carbonyl]-2-vinylcyclopropyl)-2,8,11-trioxo-3,12-dioxa-1,7,10-triazatetracyclo[16.6.2.14,7.022,26]heptacosa-16,18(26),19,21-tetraene-6-carboxamide [McCauley 2010]; (4R,6S,9S,16E)-9-tert-butyl-N-((1R,2S)-1-[[(cyclopropylsulfonyl)amino]carbonyl]-2-vinylcyclopropyl)-2,8,11-trioxo-3,12-dioxa-1,7,10-triazatetracyclo[20.3.1.14,7.018,23]heptacosa-16,18,20,22-tetraene-6-carboxamide [McCauley 2010]; (6R,8S,11S,18E)-11-tert-butyl-N-((1R,2S)-1-[[(cyclopropylsulfonyl)amino]carbonyl]-2-vinylcyclopropyl)-3-methyl-4,10,13-trioxo-5,14-dioxa-3,9,12-triazatricyclo[18.3.1.16,9]pentacosa-1(24),18,20,22-tetraene-8-carboxamide [McCauley 2010]; BILN-2061 (rapidly reversible NS3 inhibitor) [McCauley 2010]; boceprevir (SCH 503034, slowly reversible covalent inhibitor) [McCauley 2010]; ITMN-191 (rapidly reversible inhibitor) [McCauley 2010]; telaprevir (VX-950, slowly reversible covalent inhibitor) [McCauley 2010]; TMC 435350 (rapidly reversible inhibitor) [McCauley 2010]; vaniprevir (MK-7009, i.e. (1R,21S,24S)-21-tert-butyl-N-((1R,2R)-1-[[(cyclopropylsulfonyl)amino]carbonyl]-2-ethylcyclopropyl)-16,16-dimethyl-3,19,22-trioxo-2,18-dioxa-4,20,23-triazatetracyclo[21.2.1.14,7.06,11]-heptacosa-6,8,10-triene-24-carboxamide) [McCauley 2010]; not inhibited by BMS-858 [Lemm 2010]; (2R,3aR,10Z,11aS,12aR,14aR)-N-(cyclopropylsulfonyl)-2-[(7-methoxy-2-phenylquinazolin-4-yl)oxy]-5-methyl-4,14-dioxo-2,3,3a,4,5,6,7,8,9,11a,12,13,14,14a-tetradecahydrocyclopenta[c]cyclopropa[g][1,6]diazacyclotetradecine-12a(1H)-carboxamide [Nilsson 2010]; (2R,3aR,10Z,11aS,12aR,14aR)-N-(cyclopropylsulfonyl)-2-[(7-methoxy-8-methyl-2-phenylquinazolin-4-yl)oxy]-5-methyl-4,14-dioxo-2,3,3a,4,5,6,7,8,9,11a,12,13,14,14a-tetradecahydrocyclopenta[c]cyclopropa[g][1,6]diazacyclotetradecine-12a(1H)-carboxamide [Nilsson 2010]; (2R,3aR,10Z,11aS,12aR,14aR)-N-(cyclopropylsulfonyl)-2-[(7-methoxy-8-methylquinazolin-4-yl)oxy]-5-methyl-4,14-dioxo-2,3,3a,4,5,6,7,8,9,11a,12,13,14,14a-tetradecahydrocyclopenta[c]cyclopropa[g][1,6]diazacyclotetradecine-12a(1H)-carboxamide [Nilsson 2010]; (2R,3aR,10Z,11aS,12aR,14aR)-N-(cyclopropylsulfonyl)-2-[[2-(4-fluorophenyl)-7-methoxy-8-methylquinazolin-4-yl]oxy]-5-methyl-4,14-dioxo-2,3,3a,4,5,6,7,8,9,11a,12,13,14,14a-tetradecahydrocyclopenta[c]cyclopropa[g][1,6]diazacyclotetradecine-12a(1H)-carboxamide [Nilsson 2010]
Inhibitors (-) in Hepacivirus C: (2R,3aR,10Z,11aS,12aR,14aR)-N-(cyclopropylsulfonyl)-2-[[7-methoxy-2-(4-methoxyphenyl)-8-methylquinazolin-4-yl]oxy]-5-methyl-4,14-dioxo-2,3,3a,4,5,6,7,8,9,11a,12,13,14,14a-tetradecahydrocyclopenta[c]cyclopropa[g][1,6]diazacyclotetradecine-12a(1H)-carboxamide [Nilsson 2010]; (2R,3aR,10Z,11aS,12aR,14aR)-N-(cyclopropylsulfonyl)-2-[[7-methoxy-8-methyl-2-(6-methylpyridin-2-yl)quinazolin-4-yl]oxy]-5-methyl-4,14-dioxo-2,3,3a,4,5,6,7,8,9,11a,12,13,14,14a-tetradecahydrocyclopenta[c]cyclopropa[g][1,6]diazacyclotetradecine-12a(1H)-carboxamide [Nilsson 2010]; (2R,3aR,10Z,11aS,12aR,14aR)-N-(cyclopropylsulfonyl)-2-[[7-methoxy-8-methyl-2-(pyridin-3-yl)quinazolin-4-yl]oxy]-5-methyl-4,14-dioxo-2,3,3a,4,5,6,7,8,9,11a,12,13,14,14a-tetradecahydrocyclopenta[c]cyclopropa[g][1,6]diazacyclotetradecine-12a(1H)-carboxamide [Nilsson 2010]; (2R,3aR,10Z,11aS,12aR,14aR)-N-(cyclopropylsulfonyl)-2-[[7-methoxy-8-methyl-2-(pyridin-4-yl)quinazolin-4-yl]oxy]-5-methyl-4,14-dioxo-2,3,3a,4,5,6,7,8,9,11a,12,13,14,14a-tetradecahydrocyclopenta[c]cyclopropa[g][1,6]diazacyclotetradecine-12a(1H)-carboxamide [Nilsson 2010]; (2R,3aR,10Z,11aS,12aR,14aR)-N-(cyclopropylsulfonyl)-5-methyl-2-[[2-(morpholin-4-yl)quinazolin-4-yl]oxy]-4,14-dioxo-2,3,3a,4,5,6,7,8,9,11a,12,13,14,14a-tetradecahydrocyclopenta[c]cyclopropa[g][1,6]diazacyclotetradecine-12a(1H)-carboxamide [Nilsson 2010]; (2R,3aR,10Z,11aS,12aR,14aR)-N-(cyclopropylsulfonyl)-5-methyl-4,14-dioxo-2-[(2-phenylquinazolin-4-yl)oxy]-2,3,3a,4,5,6,7,8,9,11a,12,13,14,14a-tetradecahydrocyclopenta[c]cyclopropa[g][1,6]diazacyclotetradecine-12a(1H)-carboxamide [Nilsson 2010]; (2S,3aR,10Z,11aS,12aR,14aR)-N-(cyclopropylsulfonyl)-2-([7-methoxy-2-[4-(propan-2-yl)-1,3-thiazol-2-yl]quinazolin-4-yl]oxy)-5-methyl-4,14-dioxo-2,3,3a,4,5,6,7,8,9,11a,12,13,14,14a-tetradecahydrocyclopenta[c]cyclopropa[g][1,6]diazacyclotetradecine-12a(1H)-carboxamide [Nilsson 2010]; (2S,3aR,10Z,11aS,12aR,14aR)-N-(cyclopropylsulfonyl)-2-[[2-(3-fluorophenyl)-7-methoxy-8-methylquinazolin-4-yl]oxy]-5-methyl-4,14-dioxo-2,3,3a,4,5,6,7,8,9,11a,12,13,14,14a-tetradecahydrocyclopenta[c]cyclopropa[g][1,6]diazacyclotetradecine-12a(1H)-carboxamide [Nilsson 2010]; (2S,3aR,10Z,11aS,12aR,14aR)-N-(cyclopropylsulfonyl)-2-[[2-(4-fluorophenyl)-7-methoxy-8-methylquinazolin-4-yl]oxy]-5-methyl-4,14-dioxo-2,3,3a,4,5,6,7,8,9,11a,12,13,14,14a-tetradecahydrocyclopenta[c]cyclopropa[g][1,6]diazacyclotetradecine-12a(1H)-carboxamide [Nilsson 2010]; (2S,3aR,10Z,11aS,12aR,14aR)-N-(cyclopropylsulfonyl)-2-[[2-(4-fluorophenyl)-7-methoxyquinazolin-4-yl]oxy]-5-methyl-4,14-dioxo-2,3,3a,4,5,6,7,8,9,11a,12,13,14,14a-tetradecahydrocyclopenta[c]cyclopropa[g][1,6]diazacyclotetradecine-12a(1H)-carboxamide [Nilsson 2010]
Inhibitors (-) in Hepacivirus C: (2S,3aR,10Z,11aS,12aR,14aR)-N-(cyclopropylsulfonyl)-5-methyl-2-[[2-(4-methylpiperazin-1-yl)quinazolin-4-yl]oxy]-4,14-dioxo-2,3,3a,4,5,6,7,8,9,11a,12,13,14,14a-tetradecahydrocyclopenta[c]cyclopropa[g][1,6]diazacyclotetradecine-12a(1H)-carboxamide [Nilsson 2010]; (2S,3aR,10Z,11aS,12aR,14aR)-N-(cyclopropylsulfonyl)-5-methyl-4,14-dioxo-2-([2-[4-(propan-2-yl)-1,3-thiazol-2-yl]quinazolin-4-yl]oxy)-2,3,3a,4,5,6,7,8,9,11a,12,13,14,14a-tetradecahydrocyclopenta[c]cyclopropa[g][1,6]diazacyclotetradecine-12a(1H)-carboxamide [Nilsson 2010]; (2S,3aR,11Z,12aS,13aR,15aR)-N-(cyclopropylsulfonyl)-2-[(7-methoxy-8-methyl-2-phenylquinazolin-4-yl)oxy]-4,15-dioxo-1,2,3,3a,4,5,6,7,8,9,10,12a,13,14,15,15a-hexadecahydro-13aH-cyclopenta[c]cyclopropa[g][1,6]diazacyclopentadecine-13a-carboxamide [Nilsson 2010]; (2S,3aR,11Z,12aS,13aR,15aR)-N-(cyclopropylsulfonyl)-2-[[2-(4-fluorophenyl)-7-methoxy-8-methylquinazolin-4-yl]oxy]-4,15-dioxo-1,2,3,3a,4,5,6,7,8,9,10,12a,13,14,15,15a-hexadecahydro-13aH-cyclopenta[c]cyclopropa[g][1,6]diazacyclopentadecine-13a-carboxamide [Nilsson 2010]; ((1R,2S)-1-((2S,4S)-1-((S)-2-(((cyclopentyloxy)carbonyl)amino)-3,3-dimethylbutanoyl)-4-((2-(2-(isopropylamino)thiazol-4-yl)-7-methoxyquinolin-4-yl)oxy)pyrrolidine-2-carboxamido)-2-vinylcyclopropyl)(ethyl)phosphinic acid [Clarke 2011]; ((1R,2S)-1-((2S,4S)-1-((S)-2-(((cyclopentyloxy)carbonyl)amino)-3,3-dimethylbutanoyl)-4-((2-(2-(isopropylamino)thiazol-4-yl)-7-methoxyquinolin-4-yl)oxy)pyrrolidine-2-carboxamido)-2-vinylcyclopropyl)(methyl)phosphinic acid [Clarke 2011]; (2R,6R,12Z,13aR,14S,16aS)-6-[[(cyclopentyloxy)carbonyl]amino]-2-([7-methoxy-2-[2-(propan-2-ylamino)-1,3-thiazol-4-yl]quinolin-4-yl]oxy)-5,16-dioxo-1,2,3,5,6,7,8,9,10,11,13a,14,14a,15,16,16a-hexadecahydrocyclopropa[e]pyrrolo[1,2-a][1,4]diazacyclopentadecine-14-carboxylic acid [Clarke 2011]; (R)-((1R,2S)-1-((2S,4R)-1-((S)-2-(((cyclopentyloxy)carbonyl)amino)-3,3-dimethylbutanoyl)-4-((2-(2-(isopropylamino)thiazol-4-yl)-7-methoxyquinolin-4-yl)oxy)pyrrolidine-2-carboxamido)-2-vinylcyclopropyl)(4-methoxybenzyl)phosphinic acid [Clarke 2011]; (R)-((1R,2S)-1-((2S,4R)-1-((S)-2-(((cyclopentyloxy)carbonyl)amino)-3,3-dimethylbutanoyl)-4-((2-(2-(isopropylamino)thiazol-4-yl)-7-methoxyquinolin-4-yl)oxy)pyrrolidine-2-carboxamido)-2-vinylcyclopropyl)(isopropyl)phosphinic acid [Clarke 2011]; (R)-((1S,2S)-1-((2S,4R)-1-((S)-2-(((cyclopentyloxy)carbonyl)amino)-3,3-dimethylbutanoyl)-4-((2-(2-(isopropylamino)thiazol-4-yl)-7-methoxyquinolin-4-yl)oxy)pyrrolidine-2-carboxamido)-2-vinylcyclopropyl)(phenyl)phosphinic acid [Clarke 2011]
Inhibitors (-) in Hepacivirus C: (R)-(4-chlorobenzyl)((1R,2S)-1-((2S,4R)-1-((S)-2-(((cyclopentyloxy)carbonyl)amino)-3,3-dimethylbutanoyl)-4-((2-(2-(isopropylamino)thiazol-4-yl)-7-methoxyquinolin-4-yl)oxy)pyrrolidine-2-carboxamido)-2-vinylcyclopropyl)phosphinic acid [Clarke 2011]; (R)-benzyl((1R,2S)-1-((2S,4R)-1-((S)-2-(((cyclopentyloxy)carbonyl)amino)-3,3-dimethylbutanoyl)-4-((2-(2-(isopropylamino)thiazol-4-yl)-7-methoxyquinolin-4-yl)oxy)pyrrolidine-2-carboxamido)-2-vinylcyclopropyl)phosphinic acid [Clarke 2011]; (R)-butyl((1R,2S)-1-((2S,4R)-1-((S)-2-(((cyclopentyloxy)carbonyl)amino)-3,3-dimethylbutanoyl)-4-((2-(2-(isopropylamino)thiazol-4-yl)-7-methoxyquinolin-4-yl)oxy)pyrrolidine-2-carboxamido)-2-vinylcyclopropyl)phosphinic acid [Clarke 2011]; (S)-((2R,6R,13aS,14S,16aS)-6-(((cyclopentyloxy)carbonyl)amino)-2-((2-(2-(isopropylamino)thiazol-4-yl)-7-methoxyquinolin-4-yl)oxy)-5,16-dioxooctadecahydrocyclopropa[e]pyrrolo[1,2-a][1,4]diazacyclopentadecin-14-yl)(2-methoxybenzyl)phosphinic acid [Clarke 2011]; (S)-((2R,6R,13aS,14S,16aS,Z)-6-(((cyclopentyloxy)carbonyl)amino)-2-((2-(2-(isopropylamino)thiazol-4-yl)-7-methoxyquinolin-4-yl)oxy)-5,16-dioxo-1,2,3,5,6,7,8,9,10,11,13a,14,14a,15,16,16a-hexadecahydrocyclopropa[e]pyrrolo[1,2-a][1,4]diazacyclopentadecin-14-yl)(2-methoxybenzyl)phosphinic acid [Clarke 2011]; (S)-(2-chlorobenzyl)((2R,6R,13aS,14S,16aS)-6-(((cyclopentyloxy)carbonyl)amino)-2-((2-(2-(isopropylamino)thiazol-4-yl)-7-methoxyquinolin-4-yl)oxy)-5,16-dioxooctadecahydrocyclopropa[e]pyrrolo[1,2-a][1,4]diazacyclopentadecin-14-yl)phosphinic acid [Clarke 2011]; (S)-(2-chlorobenzyl)((2R,6R,13aS,14S,16aS,Z)-6-(((cyclopentyloxy)carbonyl)amino)-2-((2-(2-(isopropylamino)thiazol-4-yl)-7-methoxyquinolin-4-yl)oxy)-5,16-dioxo-1,2,3,5,6,7,8,9,10,11,13a,14,14a,15,16,16a-hexadecahydrocyclopropa[e]pyrrolo[1,2-a][1,4]diazacyclopentadecin-14-yl)phosphinic acid [Clarke 2011]; (S)-benzyl((2R,6R,13aS,14S,16aS)-6-(((cyclopentyloxy)carbonyl)amino)-2-((2-(2-(isopropylamino)thiazol-4-yl)-7-methoxyquinolin-4-yl)oxy)-5,16-dioxooctadecahydrocyclopropa[e]pyrrolo[1,2-a][1,4]diazacyclopentadecin-14-yl)phosphinic acid [Clarke 2011]; (S)-benzyl((2R,6R,13aS,14S,16aS,Z)-6-(((cyclopentyloxy)carbonyl)amino)-2-((2-(2-(isopropylamino)thiazol-4-yl)-7-methoxyquinolin-4-yl)oxy)-5,16-dioxo-1,2,3,5,6,7,8,9,10,11,13a,14,14a,15,16,16a-hexadecahydrocyclopropa[e]pyrrolo[1,2-a][1,4]diazacyclopentadecin-14-yl)phosphinic acid [Clarke 2011]; N-[(cyclopentyloxy)carbonyl]-L-leucyl-(4R)-N-[(2S,3R)-2-carboxy-3-ethenylcyclopropyl]-4-([7-methoxy-2-[2-(propan-2-ylamino)-1,3-thiazol-4-yl]quinolin-4-yl]oxy)-L-prolinamide [Clarke 2011]
Inhibitors (-) in Hepacivirus C: N-[(cyclopentyloxy)carbonyl]-L-leucyl-(4R)-N-[(2S,3S)-2-ethenyl-3-phosphonocyclopropyl]-4-([7-methoxy-2-[2-(propan-2-ylamino)-1,3-thiazol-4-yl]quinolin-4-yl]oxy)-L-prolinamide [Clarke 2011]; [(2R,6R,12Z,13aS,14S,16aS)-6-[[(cyclopentyloxy)carbonyl]amino]-2-([7-methoxy-2-[2-(propan-2-ylamino)-1,3-thiazol-4-yl]quinolin-4-yl]oxy)-5,16-dioxo-1,2,3,5,6,7,8,9,10,11,13a,14,14a,15,16,16a-hexadecahydrocyclopropa[e]pyrrolo[1,2-a][1,4]diazacyclopentadecin-14-yl]phosphonic acid [Clarke 2011]; (1R,5S)-3-(N-[[(1S)-1-cyclohexyl-2-cyclopropyl-2-oxoethyl]carbamoyl]-3-methyl-L-valyl)-N-[1-(cyclopropylamino)-1,2-dioxohept-6-yn-3-yl]-6,6-dimethyl-3-azabicyclo[3.1.0]hexane-2-carboxamide [Bogen 2010]; (1R,5S)-3-[2(S)-[[[[1-[(1-azetidinylsulfonyl)methyl]-cyclohexyl]amino]carbonyl]amino]-3,3-dimethyl-1-oxobutyl]-N-[1(S)-[2-(cyclopropylamino)-1,2-dioxoethyl]butyl]-6,6-dimethyl-3-azabicyclo[3.1.0]hexane-2(S)-carboxamide [Bogen 2010]; (1R,5S)-3-[2(S)-[[[[1-[[[cyclobutyl(methyl)amino]sulfonyl]methyl]cyclohexyl]amino] carbonyl]amino]-3,3-dimethyl-1-oxobutyl]-N-[1(S)-[2-(cyclopropylamino)-1,2-dioxoethyl]-butyl]-6,6-dimethyl-3-azabicyclo[3.1.0]hexane-2(S)-carboxamide [Bogen 2010]; (1R,5S)-N-(4-amino-1-cyclobutyl-3,4-dioxobutan-2-yl)-3-[N-(tert-butylcarbamoyl)-3-methyl-L-valyl]-6,6-dimethyl-3-azabicyclo[3.1.0]hexane-2-carboxamide [Bogen 2010]; (1R,5S)-N-[1(S)-[2-(cyclopropylamino)-1,2-dioxoethyll]-butyl]-3-[2(S)-[[[[1-[[(dimethylamino)sulfonyl]methyl]cyclohexyl]amino]carbonyl]amino]-3,3-dimethyl-1-oxobutyl]-6,6-dimethyl-3-azabicyclo[3.1.0]hexane-2(S)-carboxamide [Bogen 2010]; (1R,5S)-N-[1(S)-[2-(cyclopropylamino)-1,2-dioxoethyl]-butyl]-3-[(2S)-2-[[[[1-[1(R)-[(dimethylamino)sulfonyl]ethyl]-cyclohexyl]amino]carbonyl]amino]-3,3-dimethyl-1-oxobutyl]-6,6-dimethyll-3-azabicyclo[3.1.0]hexane-2(S)-carboxamide [Bogen 2010]; (1R,5S)-N-[1(S)-[2-(cyclopropylamino)-1,2-dioxoethyl]-butyl]-3-[(2S)-[[[[1-[1(S)-[(dimethylamino)sulfonyl]ethyl]-cyclohexyl]amino]carbonyl]amino]-3,3-dimethyl-1-oxobutyl]-6,6-dimethyll-3-azabicyclo[3.1.0]hexane-2(S)-carboxamide [Bogen 2010]; (1R,5S)-N-[1(S)-[2-(cyclopropylamino)-1,2-dioxoethyl]-butyl]-3-[2(S)-[[[[1-(2-cyclopropyl-1,1-dioxido-5(R)-isothiazolidinyl)cyclohexyl]amino]carbonyl]amino]-3,3-dimethyl-1-oxobutyl]-6,6-dimethyl-3-azabicyclo[3.1.0]hexane-2(S)-carboxamide [Bogen 2010]; (1R,5S)-N-[1(S)-[2-(cyclopropylamino)-1,2-dioxoethyl]-butyl]-3-[2(S)-[[[[1-[[[(2-fluoro-1,1-dimethylethyl)methylamino]sulfonyl]methyl]cyclohexyl]amino]carbonyl]amino]-3,3-dimethyl-1-oxobutyl]-6,6-dimethyl-3-azabicyclo[3.1.0]-hexane-2(S)-carboxamide [Bogen 2010]
Inhibitors (-) in Hepacivirus C: (1R,5S)-N-[1(S)-[2-(cyclopropylamino)-1,2-dioxoethyl]-butyl]-3-[2(S)-[[[[1-[[[(cyclopropylmethyl)methylamino]sulfonyl]methyl]cyclohexyl]amino]carbonyl]amino]-3,3-dimethyl-1-oxobutyl]-6,6-dimethyl-3-azabicyclo[3.1.0]hexane-2(S)-carboxamide [Bogen 2010]; (1R,5S)-N-[1(S)-[2-(cyclopropylamino)-1,2-dioxoethyl]-butyl]-3-[2(S)-[[[[1-[[[cyclopropyl(1-methylethyl)amino]-sulfonyl]methyl]cyclohexyl]amino]carbonyl]amino]-3,3-dimethyl-1-oxobutyl]-6,6-dimethyl-3-azabicyclo[3.1.0]hexane-2(S)-carboxamide [Bogen 2010]; (1R,5S)-N-[1(S)-[2-(cyclopropylamino)-1,2-dioxoethyl]-butyl]-3-[2(S)-[[[[1-[[[cyclopropyl(methyl)amino]sulfonyl]-methyl]cyclohexyl]amino]carbonyl]amino]-3,3-dimethyl-1-oxobutyl]-6,6-dimethyl-3-azabicyclo[3.1.0]hexane-2(S)-carboxamide [Bogen 2010]; (1R,5S)-N-[1(S)-[2-(cyclopropylamino)-1,2-dioxoethyl]-butyl]-3-[2(S)-[[[[1-[[[ethyl(methyl)amino]sulfonyl]methyl]-cyclohexyl]amino]carbonyl]amino]-3,3-dimethyl-1-oxobutyl]-6,6-dimethyl-3-azabicyclo[3.1.0]hexane-2(S)-carboxamide [Bogen 2010]; (1R,5S)-N-[1(S)-[2-(cyclopropylamino)-1,2-dioxoethyl]-butyl]-3-[3,3-dimethyl-2(S)-[[[[1-[(4-morpholinylsulfonyl)-methyl]cyclohexyl]amino]carbonyl]amino]-1-oxobutyl]-6,6-dimethyl-3-azabicyclo[3.1.0]hexane-2(S)-carboxamide [Bogen 2010]; (1R,5S)-N-[1(S)-[2-(cyclopropylamino)-1,2-dioxoethyl]-butyl]-3-[3,3-dimethyl-2(S)-[[[[1-[[(methylamino)sulfonyl]-methyl]cyclohexyl]amino]carbonyl]amino]-1-oxobutyl]-6,6-dimethyl-3-azabicyclo[3.1.0]hexane-2(S)-carboxamide [Bogen 2010]; (1R,5S)-N-[1(S)-[2-(cyclopropylamino)-1,2-dioxoethyl]-butyl]-3-[3,3-dimethyl-2(S)-[[[[1-[[[methyl(1-me5thylethyl)-amino]sulfonyl]methyl]cyclohexyl]amino]carbonyl]amino]-1-oxobutyl]-6,6-dimethyl-3-azabicyclo[3.1.0]hexane-2(S)-carboxamide [Bogen 2010]; (1R,5S)-N-[1(S)-[2-(cyclopropylamino)-1,2-dioxoethyl]-pemtyl]-3-[2(S)-[[[[1-[[[cyclopropyl(methyl)amino]sulfonyl]-methyl]cyclohexyl]amino]carbonyl]amino]-3,3-dimethyl-1-oxobutyl]-6,6-dimethyl-3-azabicyclo[3.1.0]hexane-2(S)-carboxamide [Bogen 2010]; (1R,5S)-N-[3-(cyclopropylamino)-1(S)-(2-cyclopropylethyl)-2,3-dioxopropyl]-3-[2(S)-[[[[1-[[[cycloppropyl(methyl)-amino]sulfonyl]methyl]cyclohexyl]amino]carbonyl]amino]-3,3-dimethyl-1-oxobutyl]-6,6-dimethyl-3-azabicyclo[3.1.0]-hexane-2(S)-carboxamide [Bogen 2010]; (1R,5S)-N-[3-(cyclopropylamino)-1(S)-(cyclopropylmethyl)-2,3-dioxopropyl]-3-[2(S)-[[[[1-[[[cyclopropyl(methyl)-amino]sulfonyl]methyl]cyclohexyl]amino]carbonyl]amino]-3,3-dimethyl-1-oxobutyl]-6,6-dimethyl-3-azabicyclo[3.1.0]-hexane-2(S)-carboxamide [Bogen 2010]
Inhibitors (-) in Hepacivirus C: (1S,5R)-N-((S)-5-cyclopropyl-1-(cyclopropylamino)-1,2-dioxopentan-3-yl)-3-((S)-2-(3-(1-((N-cyclopropyl-N-methylsulfamoyl)methyl)cyclohexyl)ureido)-3,3-dimethylbutanoyl)-6,6-dimethyl-3-azabicyclo[3.1.0]hexane-2-carboxamide [Bogen 2010]; benzyl 1-([[(2S)-1-[(1R,5S)-2-[(4-amino-1-cyclopropyl-3,4-dioxobutan-2-yl)carbamoyl]-6,6-dimethyl-3-azabicyclo[3.1.0]hex-3-yl]-3,3-dimethyl-1-oxobutan-2-yl]carbamoyl]amino)cyclohexanecarboxylate [Bogen 2010]; 4MeBu-P-norvaline-(CO)-GMSYS-NH2 (CVS4440) [Liu 2011]; acetyl-EEVVP-norvaline-(CO)-GMSYS-NH2 (CVS4437) [Liu 2011]; acetyl-EEVVP-norvaline-(CO)-phenethylamide (CVS4442) [Liu 2011]; acetyl-P-norvaline-(CO)-GMSYS-NH2 (CVS4441) [Liu 2011]; acetyl-VVP-norvaline-(CO)-G-NH2 (SCH212986) [Liu 2011]; acetyl-VVP-norvaline-(CO)-S(Bzl)-NH2 (SCH215426) [Liu 2011]; SCH217135 [Liu 2011]; SCH217142 [Liu 2011]; SCH217942 [Liu 2011]; N-[(1S)-1-cyclohexyl-2-[[(2S)-1-(2-{[1-cyclopropyl-4-(cyclopropylamino)-3,4-dioxobutan-2-yl]carbamoyl]-1',3'-dihydrospiro[cyclobutane-1,2'-inden]-3-yl)-3,3-dimethyl-1-oxobutan-2-yl]amino}-2-oxoethyl]pyrazine-2-carboxamide (compound displays an EC50 of 0.8 microM against hepatitis C virus with no toxicity in Huh7 and Vero cells at concentration up to 10 and 100 microM, respectively. Unfortunately, overall cytotoxicity in cell based systems discourages further development) [Bondada 2013]; (4R,6S,7Z,15S,17S)-17-[((7-methoxy-2-[4-(propan-2-yl)-1,3-thiazol-2-yl]quinolin-4-yl)oxy)methyl]-13-methyl-N-[(1-methylcyclopropyl)sulfonyl]-2,14-dioxo-1,3,13-triazatricyclo[13.2.0.0-4,6-]heptadec-7-ene-4-carboxamide (compound displays high mean clearance of 150 micro per minand mg protein in rat, cynomolgus monkey and human liver microsomes, along with a short half life of less than 10 min) [Parsy 2014]; (4R,6S,7Z,15S,17S)-17-[((8-chloro-7-methoxy-2-[4-(propan-2-yl)-1,3-thiazol-2-yl]quinolin-4-yl)oxy)methyl]-13-methyl-N-[(1-methylcyclopropyl)sulfonyl]-2,14-dioxo-1,3,13-triazatricyclo[13.2.0.0-4,6-]heptadec-7-ene-4-carboxamide [Parsy 2014]; (11Z,13aR,15aS)-N-(cyclopropylsulfonyl)-2-([7-methoxy-8-methyl-2-[4-(propan-2-yl)-1,3-thiazol-2-yl]quinolin-4-yl]oxy)-15-oxo-1,2,3,7,8,9,10,12a,13,14,15,15a-dodecahydrocyclopropa[f]pyrrolo[1,2-b][1,2,5]thiadiazacyclotetradecine-13a(6H)-carboxamide 5,5-dioxide (most potent inhibitor of the series with sulfonamide linkage. The microsomally predicted clearance numbers is 0.17/0.7 L/h/kg (h/r)) [Kirschberg 2014]; (11Z,13aR,15aS)-N-(cyclopropylsulfonyl)-2-([7-methoxy-8-methyl-2-[4-(propan-2-yl)-1,3-thiazol-2-yl]quinolin-4-yl]oxy)-5,15-dioxo-1,2,3,5,6,7,8,9,10,12a,13,14,15,15a-tetradecahydro-13aH-cyclopropa[e]pyrrolo[1,2-a][1,4]diazacyclotetradecine-13a-carboxamide (inhibitor with proline amide linkage, slightly more potent than inhibitors with sulfonamide linkage. The microsomally predicted clearance number is 0.17/0.82 L/h/kg (h/r)) [Kirschberg 2014]
Inhibitors (-) in Hepacivirus C: BI201335 [Meeprasert 2014]; danoprevir [Meeprasert 2014, Taylor 2019]; N-(tert-butylcarbamoyl)-3-methyl-L-valyl-(4R)-N-[(1R,2S)-1-carboxy-2-ethenylcyclopropyl]-4-[(7-methoxy-2-phenylquinolin-4-yl)oxy]-L-prolinamide (inhibitor derived from peptide DDIVPC applying rigidification of the peptide scaffold to the bioactive conformation) [LaPlante 2014]; 1,2,3,4-tetrahydroacridin-9-amine inhibitor binding to Zn2+-free enzyme, dissociation constant 0.0017 mM, EC50 value 0.060 mM [Abian 2013]; methyl [5-(thiophen-2-ylcarbonyl)-1H-benzimidazol-2-yl]carbamate inhibitor binding to Zn2+-free enzyme, dissociation constant 0.0019 mM, EC50 value 0.00003 mM [Abian 2013]; in the absence of Zn+2, the NS3 protease adopts a partially-folded inactive conformation. Identification of ligands binding to the Zn+2-free NS3 protease, that trap the inactive protein, and block the viral life cycle. Ligands show a new inhibition mechanism simultaneously blocking substrate and cofactor interactions in a non-competitive fashion, appropriate for combination therapy, low impact of known resistance-associated mutations and inhibition of NS4A binding, thus blocking its several effects on NS3 protease [Abian 2013]; 1-(2-(6-Benzyl-3-(3-(tert-butyl)ureido)-2-oxopyrazin-1(2H)-yl)acetamido)-3-hydroxy-N-((4-(trifluoromethyl)phenyl)sulfonyl)cyclobutane-1-carboxamide [Belfrage 2016]; 1-(2-(6-benzyl-3-(3-(tert-butyl)ureido)-5-chloro-2-oxopyrazin-1(2H)-yl)acetamido)-3-(benzyloxy)-N-((4-(trifluoromethyl)phenyl)sulfonyl)cyclobutane-1-carboxamide [Belfrage 2016]; 2-(2-(3-(3-(tert-butyl)ureido)-5-chloro-6-(2-cyclohexylethyl)-2-oxopyrazin-1(2H)-yl)acetamido)-4-(pyrimidin-5-yl)-N-((4-(trifluoromethyl)phenyl)sulfonyl)benzamide [Belfrage 2016]; 2-(2-(3-(3-(tert-butyl)ureido)-5-chloro-6-(2-cyclohexylethyl)-2-oxopyrazin-1(2H)-yl)acetamido)-4-fluoro-N-((4-(trifluoromethyl)phenyl)sulfonyl)benzamide [Belfrage 2016]; 2-(2-(3-(3-(tert-butyl)ureido)-5-chloro-6-(2-cyclohexylethyl)-2-oxopyrazin-1(2H)-yl)acetamido)-N-((2-(trifluoromethyl)phenyl)sulfonyl)benzamide [Belfrage 2016]; 2-(2-(3-(3-(tert-butyl)ureido)-5-chloro-6-(2-cyclohexylethyl)-2-oxopyrazin-1(2H)-yl)acetamido)-N-((3-(trifluoromethyl)phenyl)sulfonyl)benzamide [Belfrage 2016]; 2-(2-(3-(3-(tert-butyl)ureido)-5-chloro-6-(2-cyclohexylethyl)-2-oxopyrazin-1(2H)-yl)acetamido)-N-((4-(trifluoromethyl)phenyl)sulfonyl)-4-vinylbenzamide [Belfrage 2016]; 2-(2-(3-(3-(tert-butyl)ureido)-5-chloro-6-(2-cyclohexylethyl)-2-oxopyrazin-1(2H)-yl)acetamido)-Nmethyl-N-((4-(trifluoromethyl)phenyl)sulfonyl)benzamide [Belfrage 2016]
Inhibitors (-) in Hepacivirus C: 2-(2-(3-(3-(tert-butyl)ureido)-5-chloro-6-(2-cyclohexylethyl)-2-oxopyrazin-1(2H)-yl)acetamido)-Ntosylbenzamide [Belfrage 2016]; 2-(2-(3-(3-(tert-butyl)ureido)-5-chloro-6-(2-cyclohexylethyl)-2-oxopyrazin-1(2H)-yl)acetamido)benzoic acid [Belfrage 2016]; 2-(2-[3-[(tert-butylcarbamoyl)amino]-5-chloro-2-oxo-6-(2-phenylethyl)pyrazin-1(2H)-yl]acetamido)-4-chloro-N-[4-(trifluoromethyl)benzene-1-sulfonyl]benzamide [Belfrage 2016]; 2-(2-[3-[(tert-butylcarbamoyl)amino]-5-chloro-6-(2-cyclohexylethyl)-2-oxopyrazin-1(2H)-yl]acetamido)-N-[4-(trifluoromethyl)benzene-1-sulfonyl]benzamide (lead compound) [Belfrage 2016]; 2-(2-[3-[(tert-butylcarbamoyl)amino]-5-chloro-6-[(naphthalen-1-yl)methyl]-2-oxopyrazin-1(2H)-yl]acetamido)-4-chloro-N-[4-(trifluoromethyl)benzene-1-sulfonyl]benzamide [Belfrage 2016]; 2-(2-[6-benzyl-3-[(tert-butylcarbamoyl)amino]-5-chloro-2-oxopyrazin-1(2H)-yl]acetamido)-N-[4-(trifluoromethyl)benzene-1-sulfonyl]benzamide [Belfrage 2016]; 2-(3-(3-(tert-butyl)ureido)-5-chloro-6-(2-cyclohexylethyl)-2-oxopyrazin-1(2H)-yl)-N-(4-(2-oxo-2-(4-(trifluoromethyl)phenylsulfonamido)ethyl)phenyl)acetamide [Belfrage 2016]; 2-(6-benzyl-3-(3-(tert-butyl)ureido)-5-chloro-2-oxopyrazin-1(2H)-yl)acetate [Belfrage 2016]; 3-(2-(3-(3-(tert-b-5-chloro-6-(2-cyclohexylethyl)-2-oxopyrazin-1(2H)-yl)acetamido)-5-(trifluoromethyl)-N-((4-(trifluoromethyl)phenyl)sulfonyl)benzamide [Belfrage 2016]; 3-(2-(3-(3-(tert-butyl)ureido)-5-chloro-6-(2-cyclohexylethyl)-2-oxopyrazin-1(2H)-yl)acetamido)-N-((4-(trifluoromethyl)phenyl)sulfonyl)benzamide [Belfrage 2016]; 3-(benzyloxy)-1-(2-(3-(3-(tert-butyl)ureido)-5-chloro-6-(2-cyclohexylethyl)-2-oxopyrazin-1(2H)-yl)acetamido)-N-((4-(trifluoromethyl)phenyl)sulfonyl)cyclobutane-1-carboxamide [Belfrage 2016]; 4-(2-(3-(3-(tert-butyl)ureido)-5-chloro-6-(2-cyclohexylethyl)-2-oxopyrazin-1(2H)-yl)acetamido)-N-((4-(trifluoromethyl)phenyl)sulfonyl)benzamide [Belfrage 2016]; 4-bromo-2-(2-(3-(3-(tert-butyl)ureido)-5-chloro-6-(2-cyclohexylethyl)-2-oxopyrazin-1(2H)-yl)acetamido)-N-((4-(trifluoromethyl)phenyl)sulfonyl)benzamide [Belfrage 2016]; danoprevir (approved drug for HCV treatment) [Belfrage 2016]; methyl 2-(2-(3-(3-(tert-butyl)ureido)-5-chloro-6-(2-cyclohexylethyl)-2-oxopyrazin-1(2H)-yl)acetamido)benzoate [Belfrage 2016]; discovery and synthesis of pyrazinone-based compounds that potently inhibit the drug-resistant enzyme variant R155K of the hepatitis C virus NS3 protease, molecular docking and modeling, overview. The compounds, that are very different to the approved drugs and clinical candidates, have potential in the development of inhibitors less sensitive to drug resistance [Belfrage 2016]
Inhibitors (-) in Hepacivirus C: N-((2-(2-(3-(3-(tert-butyl)ureido)-5-chloro-6-(naphthalen-1-ylmethyl)-2-oxopyrazin-1(2H)-yl)acetamido)phenyl)sulfonyl)-4-(trifluoromethyl)benzamide [Belfrage 2016]; N-((3-(2-(3-(3-(tert-butyl)ureido)-5-chloro-6-(naphthalen-1-ylmethyl)-2-oxopyrazin-1(2H)-yl)acetamido)phenyl)sulfonyl)-4-(trifluoromethyl)benzamide [Belfrage 2016]; N-((4-(2-(3-(3-(tert-butyl)ureido)-5-chloro- 6-(naphthalen-1-ylmethyl)-2-oxopyrazin-1(2H)-yl)acetamido)phenyl)sulfonyl)-4-(trifluoromethyl)benzamide [Belfrage 2016]; N-[2-(2-[3-[(tert-butylcarbamoyl)amino]-5-chloro-2-oxo-6-(2-phenylethyl)pyrazin-1(2H)-yl]acetamido)-4-chlorobenzene-1-sulfonyl]-4-(trifluoromethyl)benzamide [Belfrage 2016]; paritaprevir (approved drug for HCV treatment) [Belfrage 2016]; simeprevir (approved drug for HCV treatment) [Belfrage 2016]; sofosbuvir (approved drug for HCV treatment) [Belfrage 2016]; (1aR,5S,10R,22aR)-5-tert-butyl-9-cyclopropyl-N-[(1R,2R)-2-(difluoromethyl)-1-[(1-methylcyclopropane-1-sulfonyl)carbamoyl]cyclopropyl]-14-methoxy-3,6-dioxo-1,1a,3,4,5,6,9,10,18,19,20,21,22,22a-tetradecahydro-8H-7,10-methanocyclopropa[18,19][1,10,3,6]dioxadiazacyclononadecino[11,12-b]quinoxaline-8-carboxamide [Taylor 2019]; (1aR,5S,10R,22aR)-5-tert-butyl-N-[(1R,2R)-2-(difluoromethyl)-1-[(1-methylcyclopropane-1-sulfonyl)carbamoyl]cyclopropyl]-14-methoxy-3,6-dioxo-1,1a,3,4,5,6,9,10,18,19,20,21,22,22a-tetradecahydro-8H-7,10-methanocyclopropa[18,19][1,10,3,6]dioxadiazacyclononadecino[11,12-b]quinoxaline-8-carboxamide [Taylor 2019]; (1aR,5S,10R,22aR)-5-tert-butyl-N-[(1R,2R)-2-(difluoromethyl)-1-[(1-methylcyclopropane-1-sulfonyl)carbamoyl]cyclopropyl]-14-methoxy-3,6-dioxo-9-propyl-1,1a,3,4,5,6,9,10,18,19,20,21,22,22a-tetradecahydro-8H-7,10-methanocyclopropa[18,19][1,10,3,6]dioxadiazacyclononadecino[11,12-b]quinoxaline-8-carboxamide [Taylor 2019]; (1aR,5S,10R,22aR)-5-tert-butyl-N-[(1R,2R)-2-(difluoromethyl)-1-[(1-methylcyclopropane-1-sulfonyl)carbamoyl]cyclopropyl]-14-methoxy-9-methyl-3,6-dioxo-1,1a,3,4,5,6,9,10,18,19,20,21,22,22a-tetradecahydro-8H-7,10-methanocyclopropa[18,19][1,10,3,6]dioxadiazacyclononadecino[11,12-b]quinoxaline-8-carboxamide [Taylor 2019]; (1aR,5S,10R,22aR)-5-tert-butyl-N-[(1R,2R)-2-(difluoromethyl)-1-[(1-methylcyclopropane-1-sulfonyl)carbamoyl]cyclopropyl]-9-ethyl-14-methoxy-3,6-dioxo-1,1a,3,4,5,6,9,10,18,19,20,21,22,22a-tetradecahydro-8H-7,10-methanocyclopropa[18,19][1,10,3,6]dioxadiazacyclononadecino[11,12-b]quinoxaline-8-carboxamide [Taylor 2019]; (1aR,5S,10R,22aR)-9-(butan-2-yl)-5-tert-butyl-N-[(1R,2R)-2-(difluoromethyl)-1-[(1-methylcyclopropane-1-sulfonyl)carbamoyl]cyclopropyl]-14-methoxy-3,6-dioxo-1,1a,3,4,5,6,9,10,18,19,20,21,22,22a-tetradecahydro-8H-7,10-methanocyclopropa[18,19][1,10,3,6]dioxadiazacyclononadecino[11,12-b]quinoxaline-8-carboxamide [Taylor 2019]

Enzyme: EC 3.4.21.98: hepacivirin.

References:
[Thibeault 2009] Thibeault, D.; Massariol, M.J.; Zhao, S.; Welchner, E.; Goudreau, N.; Gingras, R.; Llinas-Brunet, M.; White, P.W. Use of the fused NS4A peptide-NS3 protease domain to study the importance of the helicase domain for protease inhibitor binding to hepatitis C virus NS3-NS4A (2009), Biochemistry, 48, 744-753.
[McCauley 2010] McCauley, J.A.; McIntyre, C.J.; Rudd, M.T.; Nguyen, K.T.; Romano, J.J.; Butcher, J.W.; Gilbert, K.F.; Bush, K.J.; Holloway, M.K.; Swestock, J.; Wan, B.L.; Carroll, S.S.; DiMuzio, J.M.; Graham, D.J.; Ludmerer, S.W.; Mao, S.S.; Stahlhut, M.W.; Fandozzi, C.M.; Trainor, N.; Olsen, D.B.; Vacca, J.P.; Liverton, N.J. Discovery of vaniprevir (MK-7009), a macrocyclic hepatitis C virus NS3/4a protease inhibitor (2010), J. Med. Chem., 53, 2443-2463.
[Lemm 2010] Lemm, J.A.; OBoyle, D.; Liu, M.; Nower, P.T.; Colonno, R.; Deshpande, M.S.; Snyder, L.B.; Martin, S.W.; St Laurent, D.R.; Serrano-Wu, M.H.; Romine, J.L.; Meanwell, N.A.; Gao, M. Identification of hepatitis C virus NS5A inhibitors (2010), J. Virol., 84, 482-491.
[Nilsson 2010] Nilsson, M.; Belfrage, A.K.; Lindstroem, S.; Waehling, H.; Lindquist, C.; Ayesa, S.; Kahnberg, P.; Pelcman, M.; Benkestock, K.; Agback, T.; Vrang, L.; Terelius, Y.; Wikstroem, K.; Hamelink, E.; Rydergard, C.; Edlund, M.; Eneroth, A.; Raboisson, P.; Lin, T.I.; de Kock, H.; Wigerinck, P.; Simmen, K.; , S. Synthesis and SAR of potent inhibitors of the Hepatitis C virus NS3/4A protease: exploration of P2 quinazoline substituents (2010), Bioorg. Med. Chem. Lett., 20, 4004-4011.
[Clarke 2011] Clarke, M.O.; Chen, X.; Cho, A.; Delaney, W.E.; Doerffler, E.; Fardis, M.; Ji, M.; Mertzman, M.; Pakdaman, R.; Pyun, H.J.; Rowe, T.; Yang, C.Y.; Sheng, X.C.; Kim, C.U. Novel, potent, and orally bioavailable phosphinic acid inhibitors of the hepatitis C virus NS3 protease (2011), Bioorg. Med. Chem. Lett., 21, 3568-3572.
[Bogen 2010] Bogen, S.L.; Arasappan, A.; Velazquez, F.; Blackman, M.; Huelgas, R.; Pan, W.; Siegel, E.; Nair, L.G.; Venkatraman, S.; Guo, Z.; Doll, R.; Shih, N.Y.; Njoroge, F.G. Discovery of potent sulfonamide P4-capped ketoamide second generation inhibitors of hepatitis C virus NS3 serine protease with favorable pharmacokinetic profiles in preclinical species (2010), Bioorg. Med. Chem., 18, 1854-1865.
[Liu 2011] Liu, Y.H.; Ramanathan, L.; Malcolm, B.; Njoroge, G.; Chan, T.Y.; Pramanik, B.N. Screening and rank ordering of reversible mechanism-based inhibitors of hepatitis C virus NS3 protease using electrospray ionization mass spectrometry (2011), J. Mass Spectrom., 46, 764-771.
[Bondada 2013] Bondada, L.; Rondla, R.; Pradere, U.; Liu, P.; Li, C.; Bobeck, D.; McBrayer, T.; Tharnish, P.; Courcambeck, J.; Halfon, P.; Whitaker, T.; Amblard, F.; Coats, S.J.; Schinazi, R.F. Azetidines and spiro azetidines as novel P2 units in hepatitis C virus NS3 protease inhibitors (2013), Bioorg. Med. Chem. Lett., 23, 6325-6330.
[Parsy 2014] Parsy, C.; Alexandre, F.R.; Brandt, G.; Caillet, C.; Cappelle, S.; Chaves, D.; Convard, T.; Derock, M.; Gloux, D.; Griffon, Y.; Lallos, L.; Leroy, F.; Liuzzi, M.; Loi, A.G.; Moulat, L.; Musiu, C.; Rahali, H.; Roques, V.; Seifer, M.; Standring, D.; Surleraux, D. Structure-based design of a novel series of azetidine inhibitors of the hepatitis C virus NS3/4A serine protease (2014), Bioorg. Med. Chem. Lett., 24, 4444-4449.
[Kirschberg 2014] Kirschberg, T.A.; Squires, N.H.; Yang, H.; Corsa, A.C.; Tian, Y.; Tirunagari, N.; Sheng, X.C.; Kim, C.U. Novel, sulfonamide linked inhibitors of the hepatitis C virus NS3 protease (2014), Bioorg. Med. Chem. Lett., 24, 969-972.
[Meeprasert 2014] Meeprasert, A.; Hannongbua, S.; Rungrotmongkol, T. Key binding and susceptibility of NS3/4A serine protease inhibitors against hepatitis C virus (2014), J. Chem. Inf. Model., 54, 1208-1217.
[LaPlante 2014] LaPlante, S.R.; Nar, H.; Lemke, C.T.; Jakalian, A.; Aubry, N.; Kawai, S.H. Ligand bioactive conformation plays a critical role in the design of drugs that target the hepatitis C virus NS3 protease (2014), J. Med. Chem., 57, 1777-1789.
[Abian 2013] Abian, O.; Vega, S.; Sancho, J.; Velazquez-Campoy, A. Allosteric inhibitors of the NS3 protease from the hepatitis C virus (2013), PLoS ONE, 8, e69773.
[Belfrage 2016] Belfrage, A.K.; Abdurakhmanov, E.; Kerblom, E.; Brandt, P.; Oshalim, A.; Gising, J.; Skogh, A.; Neyts, J.; Danielson, U.H.; Sandstroem, A. Discovery of pyrazinone based compounds that potently inhibit the drug-resistant enzyme variant R155K of the hepatitis C virus NS3 protease (2016), Bioorg. Med. Chem., 24, 2603-2620 .
[Taylor 2019] Taylor, J.; Zipfel, S.; Ramey, K.; Vivian, R.; Schrier, A.; Karki, K.; Katana, A.; Kato, D.; Kobayashi, T.; Martinez, R.; Sangi, M.; Siegel, D.; Tran, C.; Yang, Z.; Zablocki, J.; Yang, C.; Wang, Y.; Wang, K.; Chan, K.; Barauskas, O.; Cheng, G.; Jin, D. Discovery of the pan-genotypic hepatitis C virus NS3/4A protease inhibitor voxilaprevir (GS-9857) A component of Vosevi (2019), Bioorg. Med. Chem. Lett., 29, 2428,2436 .